Pathway figure: FoxD3 regulates cranial neural crest EMT via downregulation of Tetraspanin18 independent of its functions during neural crest formation
Paper: FoxD3 regulates cranial neural crest EMT via downregulation of Tetraspanin18 independent of its functions during neural crest formation. Corinne L. Fairchild, et al. Mech Dev. ;132:1-12. PMC4001935, Fig. 7
Text mining of the figure suggests these Homo sapiens genes: FOXD3, TSPAN18, SOX10

Caption: FoxD3 is required for Sox10 and Snail2 expression (, ) in the gene regulatory network that drives neural crest specification (; ). In a separate pathway (grey arrow), FoxD3 promotes neural crest migration through its effects on Tspan18 (), repressing Tspan18 expression () and relieving Tspan18-dependent maintenance of Cad6B () that prevents EMT (). Snail2 likewise promotes EMT by directly repressing Cad6B () but does not affect Tspan18 expression (). Grey arrows, pathways; arrowhead, promotes expression; bar, represses expression; solid line, direct binding to target promoter demonstrated; dashed line, regulation not necessarily direct; wavy line, post-translational effect; box, developmental outcome.
